Reaction catalysed:
- N-formimidoyl-L-aspartate + H2O = N-formyl-L-aspartate + NH4(+)
Rhea reactions: N-formimidoyl-L-aspartate + H2O = N-formyl-L-aspartate + NH4(+) (RHEA:13661)

This is EC 3.5.3.5, formimidoylaspartate deiminase.
Other names: formiminoaspartate deiminase
Class: Hydrolases (EC 3.-.-.-) > Acting on carbon-nitrogen bonds, other than peptide bonds (EC 3.5.-.-) > In linear amidines (EC 3.5.3.-)
